Pathway: adenosylcobalamin biosynthesis
Organism: Hydrogenovibrio crunogenus (strain DSM 25203 / XCL-2) (Thiomicrospira crunogena)

Class: Cofactor biosynthesis

Sub-pathway: precorrin-2 from uroporphyrinogen III
Step 1 of 1: Siroheme synthase, gene cysG (Tcr_1160), UniProt Q31GG8, EC 2.1.1.107, 1.3.1.76, 4.99.1.4
  uroporphyrinogen III + 2 S-adenosyl-L-methionine = precorrin-2 + 2 S-adenosyl-L-homocysteine + H(+) [RHEA:32459]
  precorrin-2 + NAD(+) = sirohydrochlorin + NADH + 2 H(+) [RHEA:15613]
  siroheme + 2 H(+) = sirohydrochlorin + Fe(2+) [RHEA:24360]
  Evidence for the pathway: by sequence model

Sub-pathway: sirohydrochlorin from precorrin-2
Step 1 of 1: Siroheme synthase, gene cysG (Tcr_1160), UniProt Q31GG8, EC 2.1.1.107, 1.3.1.76, 4.99.1.4
  uroporphyrinogen III + 2 S-adenosyl-L-methionine = precorrin-2 + 2 S-adenosyl-L-homocysteine + H(+) [RHEA:32459]
  precorrin-2 + NAD(+) = sirohydrochlorin + NADH + 2 H(+) [RHEA:15613]
  siroheme + 2 H(+) = sirohydrochlorin + Fe(2+) [RHEA:24360]
  Evidence for the pathway: by sequence model
